A logical model


Species
- receptor complex_complex_cell: symbol csa10; levels 0-1
- ISGF3_complex: symbol csa4; levels 0-1
- receptor complex_complex_cell: symbol csa9; levels 0-1
- receptor complex_complex_cell: symbol csa11; levels 0-1
- Inhibited ISGF3 precursor?_complex: symbol csa14; levels 0-1
- p38-NFkB-IRF3_complex: symbol csa19; levels 0-1
- inhibited ribosomal 40S SU_complex: symbol csa15; levels 0-1
- inhibited 80S ribosome_complex: symbol csa16; levels 0-1
- RIG-I-MAVS_complex_mitochondria: symbol csa17; levels 0-1
- ISGF3 precursor_complex: symbol csa12; levels 0-1
- RIG-I-MAVS_complex_peroxisome: symbol csa21; levels 0-1
- ribosomal 40S subunit_complex: symbol csa24; levels 0-1; fixed
- 80S ribosome_complex: symbol csa27; levels 0-1
- ribosomal 60S subunit_complex: symbol csa26; levels 0-1; fixed
- receptor complex_complex_cell: symbol csa34; levels 0-1
- RIG-1 M-Protein_complex: symbol csa35; levels 0-1
- IFNL: symbol sa1; levels 0-1
- IFNs: symbol sa2; levels 0-1
- antiviral proteins: symbol sa3; levels 0-1
- STAT1_empty: symbol sa4; levels 0-1; fixed
- STAT2_empty: symbol sa6; levels 0-1; fixed
- IRF9: symbol sa10; levels 0-1; fixed
- STAT3: symbol sa11; levels 0-1; fixed
- ISGs_rna: symbol sa14; levels 0-1
- IFN-sensitive-response-element_gene: symbol sa16; levels 0-1; fixed
- SOCS1: symbol sa45; levels 0-1; fixed
- SOCS3: symbol sa46; levels 0-1; fixed
- viral nsp1: symbol sa70; levels 0-1; fixed
- viral RNA_rna: symbol sa75; levels 0-1; fixed
- viral RNA+N-methyl-Guanine_rna: symbol sa76; levels 0-1
- 5'cap-viral-RNA_rna: symbol sa77; levels 0-1
- nsp14: symbol sa80; levels 0-1; fixed
- nsp16: symbol sa81; levels 0-1; fixed
- dsRNA_rna_innate immune cell: symbol sa82; levels 0-1
- RIG-I_mitochondria: symbol sa83; levels 0-1
- IRF1_phosphorylated: symbol sa92; levels 0-1
- dsRNA_rna_innate immune cell: symbol sa93; levels 0-1; fixed
- IFN-III_rna: symbol sa96; levels 0-1
- IFN-III: symbol sa97; levels 0-1
- RIG-I_mitochondria: symbol sa99; levels 0-1; fixed
- mitoMAVS: symbol sa100; levels 0-1; fixed
- PLPro: symbol sa101; levels 0-1; fixed
- M-protein, membrane-bound: symbol sa103; levels 0-1; fixed
- dsRNA_vesicle_rna: symbol sa125; levels 0-1
- IRF3_phosphorylated: symbol sa126; levels 0-1
- RNA_rna: symbol sa128; levels 0-1; fixed
- RIG-I_ubiquitinated: symbol sa145; levels 0-1
- Riplet / TRIM25: symbol sa147; levels 0-1; fixed

Logical rules
- receptor complex_complex_cell (csa10): level 1 if csa9 = 1 and sa1 = 1; otherwise 0
   inputs: receptor complex_complex_cell (csa9) (activates), IFNL (activates)
- ISGF3_complex: level 1 if csa12 = 1 and sa10 = 1; otherwise 0
   inputs: ISGF3 precursor_complex (activates), IRF9 (activates)
- receptor complex_complex_cell (csa9): level 1 if csa10 = 1; otherwise 0
   inputs: receptor complex_complex_cell (csa10) (activates)
   K_D 15-65 * 10^-9 M doi 10.3791/53575
- receptor complex_complex_cell (csa11): level 1 if csa10 = 1 and sa46 = 1; otherwise 0
   inputs: receptor complex_complex_cell (csa10) (activates), SOCS3 (activates)
- Inhibited ISGF3 precursor?_complex: level 1 if csa12 = 1 and sa11 = 1; otherwise 0
   inputs: ISGF3 precursor_complex (activates), STAT3 (activates)
- p38-NFkB-IRF3_complex: level 1 if sa126 = 1; otherwise 0
   inputs: IRF3_phosphorylated (activates)
   https://www.nature.com/articles/ni.2924
- inhibited ribosomal 40S SU_complex: level 1 if csa24 = 1 and sa70 = 1; otherwise 0
   inputs: ribosomal 40S subunit_complex (activates), viral nsp1 (activates)
   https://doi.org/10.1101/2020.05.18.102467
- inhibited 80S ribosome_complex: level 1 if csa27 = 1 and sa70 = 1; otherwise 0
   inputs: 80S ribosome_complex (activates), viral nsp1 (activates)
   https://doi.org/10.1101/2020.05.18.102467
- RIG-I-MAVS_complex_mitochondria: level 1 if sa145 = 1 and sa100 = 1; otherwise 0
   inputs: RIG-I_ubiquitinated (activates), mitoMAVS (activates)
   https://science.sciencemag.org/content/347/6227/aaa2630.long Quelle: https://www.nature.com/articles/ni.2924 https://science.sciencemag.org/content/347/6227/aaa2630.long
- ISGF3 precursor_complex: level 1 if sa4 = 1 and csa10 = 1 or sa6 = 1 and csa10 = 1; otherwise 0
   inputs: STAT1_empty (activates), receptor complex_complex_cell (csa10) (activates), STAT2_empty (activates)
   Quelle: Nature Microbiology, 2019 Jun;4(6):914-924. doi: 10.1038/s41564-019-0421-x Quelle: Nature Microbiology, 2019 Jun;4(6):914-924. doi: 10.1038/s41564-019-0421-x
- RIG-I-MAVS_complex_peroxisome: level 1 if sa93 = 1; otherwise 0
   inputs: dsRNA_rna_innate immune cell (sa93) (activates)
   https://science.sciencemag.org/content/347/6227/aaa2630.long
- 80S ribosome_complex: level 1 if csa26 = 1 and csa24 = 1; otherwise 0
   inputs: ribosomal 60S subunit_complex (activates), ribosomal 40S subunit_complex (activates)
- receptor complex_complex_cell (csa34): level 1 if csa10 = 1 and sa45 = 1; otherwise 0
   inputs: receptor complex_complex_cell (csa10) (activates), SOCS1 (activates)
- RIG-1 M-Protein_complex: level 1 if sa103 = 1 and sa99 = 1; otherwise 0
   inputs: M-protein, membrane-bound (activates), RIG-I_mitochondria (sa99) (activates)
   not yet confirmed for SARS-CoV-2! doi.org/10.3892/ijmm.2020.4636
- IFNL: level 1 if sa97 = 1 or csa10 = 1; otherwise 0
   inputs: IFN-III (activates), receptor complex_complex_cell (csa10) (activates)
   K_D 15-65 * 10^-9 M doi 10.3791/53575
- IFNs: level 1 if sa14 = 1 and csa27 = 1; otherwise 0
   inputs: ISGs_rna (activates), 80S ribosome_complex (activates)
- antiviral proteins: level 1 if sa14 = 1 and csa27 = 1; otherwise 0
   inputs: ISGs_rna (activates), 80S ribosome_complex (activates)
- ISGs_rna: level 1 if sa16 = 1 and csa4 = 1; otherwise 0
   inputs: IFN-sensitive-response-element_gene (activates), ISGF3_complex (activates)
- viral RNA+N-methyl-Guanine_rna: level 1 if sa75 = 1 and sa80 = 1; otherwise 0
   inputs: viral RNA_rna (activates), nsp14 (activates)
   described for SARS-CoV, proposed to be the same in SARS-CoV-2 because of high sequence homology DOI 10.1016/j.chom.2020.05.008
- 5'cap-viral-RNA_rna: level 1 if sa76 = 1 and sa81 = 1; otherwise 0
   inputs: viral RNA+N-methyl-Guanine_rna (activates), nsp16 (activates)
   described for SARS-CoV, proposed to be the same in SARS-CoV-2 because of high sequence homology
- dsRNA_rna_innate immune cell (sa82): level 1 if sa125 = 1 or sa128 = 1; otherwise 0
   inputs: dsRNA_vesicle_rna (activates), RNA_rna (activates)
- RIG-I_mitochondria (sa83): level 1 if sa99 = 1 and sa82 = 1 or sa145 = 1 and sa101 = 1; otherwise 0
   inputs: RIG-I_mitochondria (sa99) (activates), dsRNA_rna_innate immune cell (sa82) (activates), RIG-I_ubiquitinated (activates), PLPro (activates)
   Quelle: https://www.nature.com/articles/ni.2924 only confirmed for SARS-CoV! doi: 10.1016/j.antiviral.2014.12.015
- IRF1_phosphorylated: level 1 if csa21 = 1; otherwise 0
   inputs: RIG-I-MAVS_complex_peroxisome (activates)
   https://www.nature.com/articles/ni.2924
- IFN-III_rna: level 1 if csa19 = 1 or sa92 = 1; otherwise 0
   inputs: p38-NFkB-IRF3_complex (activates), IRF1_phosphorylated (activates)
   https://www.nature.com/articles/ni.2924
- IFN-III: level 1 if sa96 = 1; otherwise 0
   inputs: IFN-III_rna (activates)
- dsRNA_vesicle_rna: level 1 if sa82 = 1; otherwise 0
   inputs: dsRNA_rna_innate immune cell (sa82) (activates)
- IRF3_phosphorylated: level 1 if csa17 = 1; otherwise 0
   inputs: RIG-I-MAVS_complex_mitochondria (activates)
   https://science.sciencemag.org/content/347/6227/aaa2630.long
- RIG-I_ubiquitinated: level 1 if sa83 = 1 and sa147 = 1; otherwise 0
   inputs: RIG-I_mitochondria (sa83) (activates), Riplet / TRIM25 (activates)
   doi: 10.1128/MMBR.05012-11

This is Ifn lambda (SBML model, repository sybila/biodivine-boolean-models).